L-arabinose degradation via L-ribulose in Klebsiella pneumoniae subsp. pneumoniae (strain ATCC 700721 / MGH 78578)

Class: Carbohydrate degradation

Sub-pathway: D-xylulose 5-phosphate from L-arabinose (bacterial route)
Step 1 of 3: L-arabinose isomerase, gene araA (KPN78578_00600), UniProt A6T4K0, EC 5.3.1.4
  beta-L-arabinopyranose = L-ribulose [RHEA:14821]
  Cofactors: Mn(2+)
  Function: Catalyzes the conversion of L-arabinose to L-ribulose.
  Evidence for the pathway: by sequence model
Step 2 of 3: Ribulokinase, gene araB (KPN78578_00610), UniProt A6T4K1, EC 2.7.1.16
  D-ribulose + ATP = D-ribulose 5-phosphate + ADP + H(+) [RHEA:17601]
  L-ribulose + ATP = L-ribulose 5-phosphate + ADP + H(+) [RHEA:22072]
  Evidence for the pathway: by sequence model
